EC 2.3.1.264: beta-lysine N6-acetyltransferase (BRENDA)
Synonyms: ablB, beta-lysine acetyltransferase

Protein:
- Bacillus subtilis, Bacillus subtilis JH642 [Müller 2011]
- ablB (Q6LYX3) (expression is strictly salt dependent); Methanococcus maripaludis [Pfluger 2003]
- ablB (Q8PYC8); Methanosarcina mazei, Methanosarcina mazei DSM 3647 [Pfluger 2003, Saum 2009]

Natural substrates and products:
- acetyl-CoA + (3S)-3,6-diaminohexanoate -> CoA + (3S)-6-acetamido-3-aminohexanoate; Methanosarcina mazei [Saum 2009]

Substrates and products:
- acetyl-CoA + (3S)-3,6-diaminohexanoate -> CoA + (3S)-6-acetamido-3-aminohexanoate; Bacillus subtilis, Bacillus subtilis JH642 [Müller 2011]

Function:
- physiological function (deletion of the genes encoding lysine-2,3-aminomutase (ablA) and beta-lysine acetyltransferase (ablB) abolishes the production of N6-acetyl-beta-lysine. The mutant grows well at low and intermediate salinities. Growth at 800 mM NaCl is only slowed down but not impaired. The mutant displays an increased glutamate pool and in addition, alanine is produced up to 0.36 micromol per mg protein. The cellular alanine concentration increases with the salinity of the medium and decreases in the presence of glycine betaine in the medium); Methanosarcina mazei [Saum 2009]
- physiological function (pathway for the biosynthesis of Nepsilon-acetyl-beta-lysine based on genomic sequences); Methanosarcina mazei [Pfluger 2003]
- physiological function (wild-type grows optimally at an NaCl concentration of 376.5 mM but tolerates NaCl concentrations up to 1 M. Growth of a mutant lacking AblA and AblB activities is indistinguishable from wild type at 376.5 mM NaCl. Growth of the mutant is severely inhibited at 800 mM NaCl and almost completely impaired at 1 M NaCl); Methanococcus maripaludis [Pfluger 2003]

Expression:
- expression of the abl operon is strictly salt dependent; Methanosarcina mazei, Methanococcus maripaludis [Pfluger 2003]

Variants:
- abl operon deletion mutant including enzyme deletion, incapable of growth at high salt concentrations, no production of Nepsilon-acetyl-beta-lysine; Methanococcus maripaludis [Pfluger 2003]
- up (expression of the abl operon is strictly salt dependent); Methanococcus maripaludis [Pfluger 2003]

Application:
- synthesis expression of the N-acetyltransferase YodP and L-lysine 2,3-aminomutase kamA genes from an isopropyl beta-D-1-thiogalactopyranoside-inducible promoter on a plasmid in Bacillus subtilis, leads to synthesis of 0.28 micromol/mg protein of Nepsilon-acetyl-beta-lysine Bacillus subtilis; Bacillus subtilis [Müller 2011]

Names used:
- ablB; Methanosarcina mazei, Methanococcus maripaludis [Pfluger 2003]
- beta-lysine acetyltransferase; Methanosarcina mazei, Methanococcus maripaludis [Pfluger 2003]

References:
[Pfluger 2003] Pfluger, K.; Baumann, S.; Gottschalk, G.; Lin, W.; Santos, H.; Muller, V. Lysine-2,3-aminomutase and beta-lysine acetyltransferase genes of methanogenic archaea are salt induced and are essential for the biosynthesis of Nepsilon-acetyl-beta-lysine and growth at high salinity (2003), Appl. Environ. Microbiol., 69, 6047-6055.
[Saum 2009] Saum, R.; Mingote, A.; Santos, H.; Mueller, V. A novel limb in the osmoregulatory network of Methanosarcina mazei Goe1: N(epsilon)-acetyl-beta-lysine can be substituted by glutamate and alanine (2009), Environ. Microbiol., 11, 1056-1065.
[Müller 2011] Müller, S.; Hoffmann, T.; Santos, H.; Saum, S.; Bremer, E.; Müller, V. Bacterial abl-like genes: Production of the archaeal osmolyte Nepsilon-acetyl-beta-lysine by homologous overexpression of the yodP-kamA genes in Bacillus subtilis (2011), Appl. Microbiol. Biotechnol., 91, 689-697.